LINC01189 (Homo sapiens): relations recorded in Comparative Toxicogenomics Database

LINC01189 is affected by aflatoxin B1 [PMID 30157460]; benzo[a]pyrene [PMID 30157460].